Curated chemical-gene interactions, Comparative Toxicogenomics Database
Organism: Homo sapiens

The compound analog affects the expression of mRNA:
- ACTA2, BCL2L1, BIRC5, CAPN12, CAPN2, CASP3, CASP6, CAV1, CCNA2, CCNB1, CCNB2, CDCP1, CDH1, CDK1, CDKN1A, CDKN2A, CDKN2B, CDKN3, CEACAM1, CEACAM6, CENPA, CRK, CTNNB1, CTSB, CXCL2, CXCL8, DGKA, DUSP1, E2F1, EGFR, FAS, FLNC, FN1, GADD45A, GRB10, GSK3B, HNRNPR, INPP5D, ITGA2, ITGB4, JUN, LAMB3, LAMC2, MDM2, MMP1, MMP3, MTSS1, PDGFRB, PIK3CA, PLK1, PMAIP1, PTGS2, PTK2, PTN, TGFB1I1, TNC, TUBA1A, VCAN, VIM, VTN (PMID 21152443)

The compound analog results in decreased expression of protein:
- EGFR (PMID 21152443)

Interactions in context:
- the compound analog results in decreased expression of and results in decreased phosphorylation of SRC protein (PMID 21152443)

Compound: pyrazolo(3,4-d)pyrimidine (MeSH C014175)
